Pathway figure: Overview on early and late chlorophyll degradation steps in plants, in particular Arabidopsis thaliana and Vitis vinifera
Paper: PMC12930011
